MNXR95084: 5-hydroxy-L-tryptophan secretion via secretory vesicle (ATP driven)

Reaction: 2 H(+) (MNXM1) [side 1] + 2 ADP (MNXM40333) [side 1] + 3 5-hydroxytryptophan (MNXM730545) [side 2] + 2 phosphate (MNXM9) [side 1] = 2 ATP (MNXM3) [side 1] + 3 5-hydroxytryptophan (MNXM730545) [side 1] + 2 H2O (WATER) [side 1]
Mass and charge balanced. Transport between compartments.
Compounds:
- H(+) (MNXM1; mnx:PROTON), H, charge 1, SMILES [H+]
- ADP (MNXM40333; chebi:456216), C10H12N5O10P2, charge -3, SMILES NC1=NC=NC2=C1N=CN2[C@@H]1O[C@H](COP(=O)([O-])OP(=O)([O-])[O-])[C@@H](O)[C@H]1O
- 5-hydroxytryptophan (MNXM730545; chebi:28171), C11H12N2O3, charge 0, SMILES NC(CC1=CNC2=C1C=C(O)C=C2)C(=O)O
- phosphate (MNXM9; chebi:43474), HO4P, charge -2, SMILES [H]OP(=O)([O-])[O-]
- ATP (MNXM3; chebi:30616), C10H12N5O13P3, charge -4, SMILES NC1=NC=NC2=C1N=CN2[C@@H]1O[C@H](COP(=O)([O-])OP(=O)([O-])OP(=O)([O-])[O-])[C@@H](O)[C@H]1O
- H2O (WATER; mnx:WATER), H2O, charge 0, SMILES [H]O[H]

The same reaction in each source database:
- BiGG 5HTRPVESSEC (5-hydroxy-L-tryptophan secretion via secretory vesicle (ATP driven)): 2 ADP C10H12N5O10P2 [cytosol] + 2 H+ [cytosol] + 2 Phosphate [cytosol] + 3 5-Hydroxy-L-tryptophan [extracellular] = 2 ATP C10H12N5O13P3 [cytosol] + 2 H2O H2O [cytosol] + 3 5-Hydroxy-L-tryptophan [cytosol]
